Organism: Homo sapiens

Receptors in cell-cell communication lists:
1. CALCR (Calcitonin receptor): listed by Baccin 2019 (via LIANA), CellChatDB (via LIANA), CellChatDB v2, CellPhoneDB (via LIANA), CellPhoneDB v5, CellTalkDB, Cellinker (via LIANA), ConnectomeDB2025, Guide to Pharmacology (via LIANA), LIANA consensus, LRdb, NicheNet v1, NicheNet v2, OmniPath ligrecextra, Pavlicev 2017, Ramilowski 2015, connectomeDB2020, iTALK; CALCR signalling; secreted signaling; KEGG: hsa04080; Signaling by Amylin; ligand-receptor; secreted ligand; literature supported; stimulation; PMID 10342886, 12529937, 9487987, 16531504, 25409149, 24169554, 37537379
2. RAMP1 (Receptor activity-modifying protein 1): listed by Baccin 2019 (via LIANA), CellTalkDB, Cellinker (via LIANA), ConnectomeDB2025, Guide to Pharmacology (via LIANA), LIANA consensus, LRdb, NicheNet v1, NicheNet v2, OmniPath ligrecextra, Qiao 2014, Ramilowski 2015, connectomeDB2020, iTALK; secreted ligand; inferred from the human pair; literature supported; predicted; stimulation; PMID 10385705, 24169554
3. RAMP2 (Receptor activity-modifying protein 2): listed by Baccin 2019 (via LIANA), CellTalkDB, Cellinker (via LIANA), Guide to Pharmacology (via LIANA), LIANA consensus, LRdb, NicheNet v1, NicheNet v2, OmniPath ligrecextra, Qiao 2014, Ramilowski 2015, connectomeDB2020, iTALK; secreted ligand; literature supported; predicted; stimulation; PMID 16531504, 24169554
4. RAMP3 (Receptor activity-modifying protein 3): listed by CellTalkDB, ConnectomeDB2025, Guide to Pharmacology (via LIANA), LIANA consensus, LRdb, NicheNet v1, NicheNet v2, OmniPath ligrecextra, Ramilowski 2015, iTALK; putative; predicted; stimulation; PMID 25409149, 37537379, 24169554
5. ADCYAP1R1 (Pituitary adenylate cyclase-activating polypeptide type I receptor): listed by CellTalkDB, LIANA consensus, LRdb, NicheNet v1, OmniPath ligrecextra; predicted; PMID 32196115
6. ADRB2 (Beta-2 adrenergic receptor): listed by CellTalkDB, LIANA consensus, LRdb, NicheNet v1, OmniPath ligrecextra; predicted; PMID 32196115
7. ADRB3 (Beta-3 adrenergic receptor): listed by CellTalkDB, LIANA consensus, LRdb, NicheNet v1, OmniPath ligrecextra; predicted; PMID 32196115
8. CALCRL (Calcitonin gene-related peptide type 1 receptor): listed by CellChatDB (via LIANA), CellChatDB v2, LIANA consensus, NicheNet v1, OmniPath ligrecextra; CALCR signalling; secreted signaling; KEGG: hsa04080; predicted
9. GPR20 (G protein-coupled receptor 20): listed by CellTalkDB, LIANA consensus, LRdb, NicheNet v1, OmniPath ligrecextra; predicted; PMID 32196115
10. GPR84 (G protein-coupled receptor 84): listed by CellTalkDB, LIANA consensus, LRdb, NicheNet v1, OmniPath ligrecextra; predicted; PMID 32196115
11. PTH1R (Parathyroid hormone/parathyroid hormone-related peptide receptor): listed by CellTalkDB, LIANA consensus, LRdb, NicheNet v1, OmniPath ligrecextra; predicted; PMID 32196115
12. TSHR (Thyrotropin receptor): listed by CellTalkDB, LIANA consensus, LRdb, NicheNet v1, OmniPath ligrecextra; predicted; PMID 32196115
13. VIPR1 (Vasoactive intestinal polypeptide receptor 1): listed by CellTalkDB, LIANA consensus, LRdb, NicheNet v1, OmniPath ligrecextra; predicted; PMID 32196115
14. CALCR+RAMP1: listed by CellChatDB v2, CellPhoneDB v5, OmniPath ligrecextra; [this ligand] signalling; secreted signaling; Signaling by Amylin; ligand-receptor; PMID 28149534
15. CALCR+RAMP2: listed by CellChatDB v2, CellPhoneDB v5, OmniPath ligrecextra; [this ligand] signalling; secreted signaling; Signaling by Amylin; ligand-receptor; PMID 28149534
16. CALCR+RAMP3: listed by CellChatDB v2, CellPhoneDB v5, OmniPath ligrecextra; [this ligand] signalling; secreted signaling; Signaling by Amylin; ligand-receptor; PMID 28149534
17. ADORA2A (Adenosine receptor A2a): listed by NicheNet v1; predicted
18. ADORA2B (Adenosine receptor A2b): listed by NicheNet v1; predicted
19. ADRB1 (Beta-1 adrenergic receptor): listed by NicheNet v1; predicted
20. AVPR2 (Vasopressin V2 receptor): listed by NicheNet v1; predicted
21. CALCRL+RAMP1: listed by ICELLNET v2; PMID 15361343
22. CALCRL+RAMP2: listed by ICELLNET v2; PMID 15361343
23. CALCRL+RAMP3: listed by ICELLNET v2; PMID 25409149, 15361343
24. CRHR1 (Corticotropin-releasing hormone receptor 1): listed by NicheNet v1; predicted
25. CRHR2 (Corticotropin-releasing hormone receptor 2): listed by NicheNet v1; predicted
26. DRD1 (Dopamine receptor D1): listed by NicheNet v1; predicted
27. DRD5 (Dopamine receptor D5): listed by NicheNet v1; predicted
28. FSHR (Follicle-stimulating hormone receptor): listed by NicheNet v1; predicted
29. GCGR (Glucagon receptor): listed by NicheNet v1; predicted
30. GHRHR (Growth hormone-releasing hormone receptor): listed by NicheNet v1; predicted
31. GIPR (Gastric inhibitory polypeptide receptor): listed by NicheNet v1; predicted
32. GLP1R (Glucagon-like peptide 1 receptor): listed by NicheNet v1; predicted
33. GLP2R (Glucagon-like peptide 2 receptor): listed by NicheNet v1; predicted
34. GPBAR1 (G protein-coupled bile acid receptor 1): listed by NicheNet v1; predicted
35. GPR15 (G protein-coupled receptor 15): listed by NicheNet v1; predicted
36. GPR150 (Probable G protein-coupled receptor 150): listed by NicheNet v1; predicted
37. GPR176 (G protein-coupled receptor 176): listed by NicheNet v1; predicted
38. GPR25 (C-X-C chemokine receptor GPR25): listed by NicheNet v1; predicted
39. GPR27 (Probable G protein-coupled receptor 27): listed by NicheNet v1; predicted
40. GPR45 (Probable G protein-coupled receptor 45): listed by NicheNet v1; predicted
41. GPR83 (G protein-coupled receptor 83): listed by NicheNet v1; predicted
42. HRH2 (Histamine H2 receptor): listed by NicheNet v1; predicted
43. HTR4 (5-hydroxytryptamine receptor 4): listed by NicheNet v1; predicted
44. HTR6 (5-hydroxytryptamine receptor 6): listed by NicheNet v1; predicted
45. HTR7 (5-hydroxytryptamine receptor 7): listed by NicheNet v1; predicted
46. LHCGR (Lutropin-choriogonadotropic hormone receptor): listed by NicheNet v1; predicted
47. MC1R (Melanocyte-stimulating hormone receptor): listed by NicheNet v1; predicted
48. MC2R (Adrenocorticotropic hormone receptor): listed by NicheNet v1; predicted
49. MC3R (Melanocortin receptor 3): listed by NicheNet v1; predicted
50. MC4R (Melanocortin receptor 4): listed by NicheNet v1; predicted
51. MC5R (Melanocortin receptor 5): listed by NicheNet v1; predicted
52. NPSR1 (Neuropeptide S receptor): listed by NicheNet v1; predicted
53. PTGDR (Prostaglandin D2 receptor): listed by NicheNet v1; predicted
54. PTGER2 (Prostaglandin E2 receptor EP2 subtype): listed by NicheNet v1; predicted
55. PTGER4 (Prostaglandin E2 receptor EP4 subtype): listed by NicheNet v1; predicted
56. PTGIR (Prostacyclin receptor): listed by NicheNet v1; predicted
57. PTH2R (Parathyroid hormone 2 receptor): listed by NicheNet v1; predicted
58. RXFP1 (Relaxin receptor 1): listed by NicheNet v1; predicted
59. RXFP2 (Relaxin receptor 2): listed by NicheNet v1; predicted
60. SCTR (Secretin receptor): listed by NicheNet v1; predicted
61. TAAR1 (Trace amine-associated receptor 1): listed by NicheNet v1; predicted
62. VIPR2 (Vasoactive intestinal polypeptide receptor 2): listed by NicheNet v1; predicted

Ligand: IAPP
Protein name: Islet amyloid polypeptide